Methyltestosterone
Xenopus laevis, Comparative Toxicogenomics Database, MeSH D008777

Interactions in context:
- Methyltestosterone binds to and results in increased activity of AR.L protein (PMID 33049310)
- Methyltestosterone binds to and results in increased activity of ESR1.L protein (PMID 33049310)
- Methyltestosterone binds to and results in increased activity of ESR2.L protein (PMID 33049310)
